Glycerophospholipid metabolism in Salmonella newport (strain SL254)

Class: Membrane lipid metabolism

Member: Glycerol-3-phosphate dehydrogenase [NAD(P)+], gene gpsA (SNSL254_A3980), UniProt B4SXB1, EC 1.1.1.94
  dihydroxyacetone phosphate + NADH + H(+) => sn-glycerol 3-phosphate + NAD(+) [RHEA:11092]
  dihydroxyacetone phosphate + NADPH + H(+) => sn-glycerol 3-phosphate + NADP(+) [RHEA:11096]
  Location: Cytoplasm
  Function: Catalyzes the reduction of the glycolytic intermediate dihydroxyacetone phosphate (DHAP) to sn-glycerol 3-phosphate (G3P), the key precursor for phospholipid synthesis.
  Evidence for the pathway: by sequence model
